# 8-hydroxylinalool,[reduced NADPH---hemoprotein reductase]:oxygen 8-oxidoreductase
KEGG reaction R09924

## Equation
(6E)-8-Hydroxylinalool + [Reduced NADPH---hemoprotein reductase] + Oxygen <=> (6E)-8-Oxolinalool + [Oxidized NADPH---hemoprotein reductase] + 2 H2O

## Compounds
  H2O (C00001, H2O)
  Oxygen (C00007, O2)
  [Reduced NADPH---hemoprotein reductase] (C03024)
  [Oxidized NADPH---hemoprotein reductase] (C03161)
  (6E)-8-Hydroxylinalool (C04433, C10H18O2)
  (6E)-8-Oxolinalool (C20221, C10H16O2)

## Substrate-product pairs
  (6E)-8-Hydroxylinalool / (6E)-8-Oxolinalool (RC02561)

## Pathways
  Monoterpenoid biosynthesis (map00902)
  Biosynthesis of secondary metabolites (map01110)

## Enzymes
  1.14.99.29 deoxyhypusine monooxygenase (EC 1.14.14.84)

## Orthologs
  linalool 8-monooxygenase (linC, CYP111A, K05525)
  (E)-8-carboxylinalool synthase (CYP76F14, K23810)

## Comment
  the second step of two-step reaction (see R09925, R04366+R09924)

## Cross-references
  RHEA: 32642
